TGFBI: pathway-derived functional interactions
Reactome functional interaction network. Organism: Homo sapiens.

TGFBI is functionally linked, without direction, to [same complex, shared input] ITGA3, ITGAM, ITGAV, ITGB1, ITGB2, ITGB3.